Organism: Homo sapiens

Regulation collected from pathway and interaction resources:
PEX2 (Peroxisome biogenesis factor 2) activates [this gene product] [SIGNOR; PMID 19687296]
RPS27A+UBA1 complex activates [this gene product] [SIGNOR; PMID 34199813]
RPS27A+UBA6 complex activates [this gene product] [SIGNOR; PMID 34199813]
UBA1+UBA52 complex activates [this gene product] [SIGNOR; PMID 34199813]
UBA1+UBB complex activates [this gene product] [SIGNOR; PMID 34199813]
UBA1+UBC complex activates [this gene product] [SIGNOR; PMID 34199813]
UBA52+UBA6 complex activates [this gene product] [SIGNOR; PMID 34199813]
UBA6+UBB complex activates [this gene product] [SIGNOR; PMID 34199813]
UBA6+UBC complex activates [this gene product] [SIGNOR; PMID 34199813]
AR (Androgen receptor) regulates transcription of [this gene product] [HTRIdb; PMID 20610535]
FOXP3 (Forkhead box protein P3) regulates transcription of [this gene product] [HTRIdb; PMID 20554955]
Binding partners, no direction known: AMFR [HINT, HPRD, Lit-BM-17, SPIKE; PMID 11724934, 29643511, 31061093, 19549727, 19690564]; ANAPC11 [BioGRID, HINT; PMID 15256223, 11739784, 12956947, 16365295, 19826003, 20383333, 24930963, 25161877, 25306923, 25825779, 34942047]; ARK2C [BioGRID, HINT, Lit-BM-17; PMID 35246518, 26656854, 19690564]; BFAR [HINT, Lit-BM-17, SPIKE; PMID 21068390, 19549727]; BIRC2 [HINT, Lit-BM-17; PMID 11907583, 19258326, 21113135, 21393245, 30181285, 30523153, 35027744, 36758106]; BIRC3 [DIP, HINT, InnateDB, Lit-BM-17; PMID 22902369, 11724934, 11907583, 16547522, 18784070, 21113135, 21393245, 23871895, 25275296, 29191979, 12525502]; BIRC7 [HINT, Lit-BM-17; PMID 16729033, 21113135, 22902369]; BRCA1 [HINT, Lit-BM-17; PMID 19712108, 21113135]; BTRC [HINT, HPRD; PMID 10531035, 32051583, 10918611]; CBL [BioGRID, DIP, HINT, HPRD, IntAct, Lit-BM-17, Wang; PMID 10514377, 22266821, 15117950, 18632619, 18996392, 20675402, 22301280, 24113870, 27609087, 28791635, 29326975, 29643511, 31120930, 33617900, 33627783]; CBLB [DIP, HINT; PMID 22158902, 23851457, 29326975, 29643511]; CHFR [HINT, HuRI, Lit-BM-17, SPIKE; PMID 11807090, 11912157, 19182791, 29643511, 19549727]; CNOT4 [HINT, HPRD, Lit-BM-17, SPIKE; PMID 11823428, 15001359, 15062086, 16365295, 26575292, 19690564]; DTX2 [HINT, HuRI; PMID 32937373]; DTX3 [HINT, SPIKE; PMID 29643511, 19549727]; DTX3L [HINT, HPRD, Lit-BM-17, SPIKE; PMID 19818714, 12670957, 19549727]; DZIP3 [HINT, Lit-BM-17, SPIKE; PMID 18206970, 19549727]; HUWE1 [BioGRID, HINT; PMID 26393420, 35032548, 40359109, 16213503, 25723849, 26949039, 29643511, 34314700]; LTN1 [HINT, Lit-BM-17, SPIKE; PMID 19196968, 29643511, 19690564]; MARCHF5 [BioGRID, HINT; PMID 31819032, 19741096, 22308378, 23727017, 29643511, 31368599, 35459736]; MEX3C [BioGRID, HINT; PMID 30095198, 29643511]; MIB1 [HINT, Lit-BM-17; PMID 25747658, 19690564]; MID1 [HINT, HuRI, IntAct, Lit-BM-17, SPIKE; PMID 21143188, 22613722, 25207814, 25278022, 19549727, 32296183]; MID2 [HINT, HuRI, Lit-BM-17; PMID 21143188]; MUL1 [BioGRID, HINT, Lit-BM-17, SPIKE; PMID 19407830, 18213395, 28763789, 31929179, 35048531, 19690564]; NEDD4 [HINT, HPRD; PMID 16701206, 17013377, 18632619, 19193720, 23175188, 23603909, 24831002, 26263374, 26304770, 27557663, 29643511, 30287686, 33962630, 35167936, 36897111, 9182527, 9990509]; NEDD4L [HINT, Lit-BM-17; PMID 20064473, 20542005, 22496338, 23695783, 27182664, 27932573, 28972136, 29643511, 33282879, 19953087]; NEDD8 [DIP, HINT, Lit-BM-17; PMID 17206147, 32051583]; OTUB1 [HINT, HuRI, IntAct, Lit-BM-17, SPIKE; PMID 19615732, 22124327, 22325355, 23287719, 26752685, 30718280, 32049508, 33961781, 19549727, 32296183, 20725033, 26186194]; PJA1 [HINT, HPRD; PMID 12036302, 21461837, 36074076]
Binding partners, no direction known: PJA2 [BioGRID, HINT, HPRD, Lit-BM-17, SPIKE; PMID 28345603, 12036302, 36744302, 19690564]; RAG1 [BioGRID, HINT; PMID 12629039, 19118899, 20122409, 26124138]; RCHY1 [DIP, HINT, Lit-BM-17; PMID 19043414, 17568776, 18006823, 18344599, 19483087, 20452352, 21084285, 23449389, 24367557]; RFWD3 [Lit-BM-17, SPIKE; PMID 19549727, 19690564]; RING1 [HINT, HuRI, IntAct, SPIKE; PMID 29643511, 19549727, 32296183]; RLIM [HINT, SPIKE; PMID 32416094, 36114200, 19549727]; RNF10 [HINT, IntAct, Lit-BM-17, SPIKE; PMID 29643511, 33961781, 19549727, 26186194]; RNF11 [HINT, HPRD, HuRI, IntAct, Lit-BM-17, SPIKE; PMID 14562029, 15231748, 19549727, 19690564, 32296183]; RNF111 [HINT, Lit-BM-17; PMID 23530056, 26656854, 28647409, 36142504, 36831384, 19549727, 19690564]; RNF114 [HINT, IntAct, Lit-BM-17, SPIKE; PMID 28625874, 29643511, 33961781, 19549727, 26186194]; RNF115 [HINT, HuRI, IntAct, Lit-BM-17, SPIKE; PMID 18819927, 23418353, 33139700, 35343654, 19690564, 32296183]; RNF125 [HINT, InnateDB; PMID 37541247, 17460044]; RNF126 [HINT, HuRI, Lit-BM-17; PMID 22992278, 23277564, 23418353, 29643511, 32645369, 33607208, 35542047, 19549727]; RNF130 [HINT, Lit-BM-17; PMID 16549277, 19690564]; RNF14 [HINT, SPIKE; PMID 29643511, 19549727]; RNF167 [BioGRID, HINT, SPIKE; PMID 35887194, 29643511, 33650289, 35114100, 19690564]; RNF181 [HINT, Lit-BM-17, SPIKE; PMID 26711259, 29643511, 19690564]; RNF185 [HINT, HuRI, IntAct; PMID 29643511, 19549727, 32296183]; RNF2 [HINT, HuRI, IntAct, Lit-BM-17; PMID 11513855, 22902369, 29643511, 19549727, 32296183]; RNF25 [HINT, IntAct, Lit-BM-17; PMID 14517261, 24901938, 26475854, 33961781, 19549727, 19690564, 26186194]; RNF31 [DIP, HINT, IntAct, Lit-BM-17; PMID 26789245, 17006537, 29643511, 30017913, 36631489]; RNF38 [HINT, Lit-BM-17; PMID 23973461, 25801170, 31048496, 19549727]; RNF4 [HINT, Lit-BM-17, SPIKE; PMID 23530056, 23560854, 25960396, 27678051, 31048496, 31087003, 36758106, 19549727, 19690564]; RNF43 [HINT, Lit-BM-17; PMID 18313049, 19690564]; RNF5 [DIP, HINT, HPRD, HuRI, IntAct, Lit-BM-17, SPIKE; PMID 20152160, 29643511, 36074076, 14667819, 19549727, 32296183, 17145710]; RNF7 [BioGRID, HINT, Lit-BM-17, SPIKE; PMID 37432316, 24438103, 36395886, 36608670, 19549727]; RNF8 [HuRI, IntAct, SPIKE; PMID 19690564, 32296183]; RPS27A [DIP, HINT, Lit-BM-17; PMID 18264111, 20152160, 22902369, 32350255]; RSPRY1 [HINT, SPIKE; PMID 29643511, 19549727]; SIAH1 [HINT, InnateDB, Lit-BM-17, SPIKE; PMID 18536714, 19224863, 33591310, 15064394, 19549727, 19690564]
Binding partners, no direction known: TRAF6 [HINT, HuRI, IntAct, Lit-BM-17, SPIKE; PMID 29326975, 29643511, 19549727, 32296183]; TRIM11 [HINT, Lit-BM-17; PMID 21143188, 36192394]; TRIM17 [HINT, Lit-BM-17, SPIKE; PMID 21143188, 19549727, 22493164]; TRIM2 [HINT, SPIKE; PMID 36481767, 19549727]; TRIM23 [HINT, InnateDB; PMID 15684077, 16413270, 28681414, 20724660]; TRIM25 [HINT, Lit-BM-17, SPIKE; PMID 17418098, 22350887, 27425606, 29643511, 19549727]; TRIM27 [HINT, Lit-BM-17, SPIKE; PMID 21143188, 29643511, 19549727]; TRIM31 [HINT, Lit-BM-17, SPIKE; PMID 21143188, 19549727]; TRIM39 [HuRI, Lit-BM-17, SPIKE; PMID 19549727, 22493164]; TRIM50 [HINT, HuRI; PMID 21143188]; TRIM54 [HINT, HuRI; PMID 23695783]; TRIM62 [HINT, InnateDB; PMID 26488816, 27779380, 29073062, 33093067, 23402750]; TRIM63 [HINT, SPIKE; PMID 21764995, 23695783, 19549727]; TRIM8 [HINT, Lit-BM-17, SPIKE; PMID 22084099, 19549727]; UBA52 [DIP, HINT, Lit-BM-17; PMID 18264111, 20152160, 22902369]; UBA6 [BioGRID, HINT; PMID 17580310, 17597759, 19250909, 28134249, 29643511, 36758106]; UBB [DIP, HINT, Lit-BM-17; PMID 18264111, 20152160, 22902369, 26656854, 26789245, 28553961, 28681414, 30523153, 33450248, 33961781]; UBC [DIP, HINT, Lit-BM-17; PMID 18264111, 20152160, 22902369, 12524449, 20064473, 22325355, 22496338, 23851457, 23955022, 25801170, 27182664, 28190767, 30287686, 30884854, 32051583, 32350255, 32416094, 34642328, 35246518, 36831384]; [this gene product] [BioGRID, HINT, HPRD; PMID 22582951, 15062086, 16365295, 20061386, 20484052, 23851457, 26656854, 32350255, 35048531, 37993255, 10848595]; UBE4B [DIP, HINT; PMID 20696396, 21317885, 25801170, 29326975, 35669517, 36865087]; UBTD1 [HINT, HuRI, IntAct, Lit-BM-17; PMID 24211586, 33961781, 32296183]; WWP1 [BioGRID, HINT; PMID 29518962, 25723849]; XIAP [HINT, Lit-BM-17, SPIKE; PMID 11724934, 21113135, 23259674, 25801170, 27569044, 29020630, 12525502, 19549727]; ZNRF1 [HINT, HuRI, IntAct, Lit-BM-17, SPIKE; PMID 29626159, 19549727, 19690564, 32296183]

Intercellular roles and location: intracellular
NetPath pathways: Transforming growth factor beta (TGF-beta) receptor; Tumor necrosis factor (TNF) alpha

Target: UBE2D2
Identifier: P62837
Protein name: Ubiquitin-conjugating enzyme E2 D2